EC 5.1.3.15: glucose-6-phosphate 1-epimerase (BRENDA)
Reaction: alpha-D-glucose 6-phosphate = beta-D-glucose 6-phosphate
Class: Isomerases > Racemases and epimerases > Acting on carbohydrates and derivatives
Synonyms: Epimerase, glucose 6-phosphate 1-, Glucose 6-phosphate 1-epimerase, G6P-1-epimerase
BRENDA pathways: pentose phosphate pathway
KEGG pathways: Biosynthesis of secondary metabolites; Glycolysis / Gluconeogenesis; Microbial metabolism in diverse environments; Pentose phosphate pathway

Protein:
- Escherichia coli, Rhodotorula toruloides, Saccharomyces cerevisiae, Solanum tuberosum, no activity in Rattus norvegicus [Wurster 1975, Chance 1975, Wurster 1973, Wurster 1974, Wurster 1972]
- 2 enzyme forms with MW of 30000 and 45000; Solanum tuberosum [Wurster 1973]

Substrates and products:
- enzyme catalyzes to a small extent the anomerization of D-glucose. The activity constant for D-glucose is 70000 times smaller than the activity constant for D-glucose 6-phosphate; Saccharomyces cerevisiae [Wurster 1974]
- enzyme does not catalyze the anomerization of glucose; Saccharomyces cerevisiae [Wurster 1972]
- alpha-D-glucose 6-phosphate -> beta-D-glucose 6-phosphate; Escherichia coli, Saccharomyces cerevisiae, Solanum tuberosum, Rhodotorula toruloides [Wurster 1975, Wurster 1973, Wurster 1974, Wurster 1972]
- alpha-D-glucose 6-phosphate -> beta-D-glucose 6-phosphate (r); Saccharomyces cerevisiae [Chance 1975]

Inhibitors (-):
- in contrast to glucosephosphate isomerase, glucose-6-phosphate 1-epimerase is not inhibited by D-erythrose 4-phosphate and D-gluconate 6-phosphate; Saccharomyces cerevisiae [Wurster 1974]
- Cl-; Saccharomyces cerevisiae [Wurster 1975, Wurster 1974]
- EDTA; Saccharomyces cerevisiae [Wurster 1975, Wurster 1974]
- NADP+; Saccharomyces cerevisiae [Wurster 1975, Wurster 1974]
- phosphate; Saccharomyces cerevisiae [Wurster 1975, Wurster 1974]
- SO42-; Saccharomyces cerevisiae [Wurster 1975, Wurster 1974]

KM:
- 0.0555 mM for beta-D-glucose 6-phosphate; Saccharomyces cerevisiae [Wurster 1975, Chance 1975]
- 0.144 mM for alpha-D-glucose 6-phosphate; Saccharomyces cerevisiae [Wurster 1975, Chance 1975]

kcat:
- 1950 s-1 for alpha-D-glucose 6-phosphate; Saccharomyces cerevisiae [Wurster 1975, Chance 1975]
- 446 s-1 for beta-D-glucose 6-phosphate; Saccharomyces cerevisiae [Wurster 1975, Chance 1975]

Source tissue:
- tuber; Solanum tuberosum [Wurster 1975, Wurster 1973]

Molecular weight:
- 30000 Da (gel filtration); Escherichia coli, Rhodotorula toruloides [Wurster 1973]
- 30000 Da (two forms with MW of 30000 and 45000, gel filtration); Solanum tuberosum [Wurster 1973]
- 35000 Da (gel filtration); Saccharomyces cerevisiae [Wurster 1975, Wurster 1972]
- 45000 Da (two forms with MW of 30000 and 45000, gel filtration); Solanum tuberosum [Wurster 1973]

Thermal stability:
- 80 °C (10 min, complete loss of activity); Saccharomyces cerevisiae [Wurster 1972]

Stability:
- incubation with trypsin and alpha-chymotrypsin, 10 min, at 25 C, completely destroys activity; Saccharomyces cerevisiae [Wurster 1972]

References:
[Wurster 1975] Wurster, B.; Hess, B. Glucose-6-phosphate 1-epimerase from baker's yeast (1975), Methods Enzymol., 41B, 488-493.
[Chance 1975] Chance, E.M.; Hess, B.; Plesser, T.; Wurster, B. Determination of the kinetic constants of glucose-6-phosphate 1-epimerase by non-linear optimization (1975), Eur. J. Biochem., 50, 419-424.
[Wurster 1973] Wurster, B.; Hess, B. Enzyme-catalyzed anomerization of D-glucose-6-phosphate (1973), FEBS Lett., 38, 33-36.
[Wurster 1974] Wurster, B.; Hess, B. Glucose-6-phosphate 1-epimerase from bakers' yeast: purification, properties and possible biological function (1974), Hoppe-Seyler's Z. Physiol. Chem., 355, 255-265.
[Wurster 1972] Wurster, B.; Hess, B. Glucose-6-phosphate-1-epimerase from baker's yeast. A new enzyme (1972), FEBS Lett., 23, 341-344.